Organism: Pseudomonas putida (Arthrobacter siderocapsulatus)

Sub-pathway: menaquinol from 1,4-dihydroxy-2-naphthoate
Step 2 of 2: Ubiquinone/menaquinone biosynthesis C-methyltransferase UbiE, gene ubiE, UniProt Q9Z439, EC 2.1.1.163, 2.1.1.201
  a 2-demethylmenaquinol + S-adenosyl-L-methionine = a menaquinol + S-adenosyl-L-homocysteine + H(+) [RHEA:42640]
  a 2-methoxy-6-(all-trans-polyprenyl)benzene-1,4-diol + S-adenosyl-L-methionine = a 5-methoxy-2-methyl-3-(all-trans-polyprenyl)benzene-1,4-diol + S-adenosyl-L-homocysteine + H(+) [RHEA:28286]
  Evidence for the pathway: by sequence model

Pathway: menaquinone biosynthesis (quinol/quinone metabolism) in Pseudomonas putida (Arthrobacter siderocapsulatus).
